MNXR186284: cis,cis-delta9,21-3-oxo-C40:2-[acyl-carrier protein] synthase

Reaction: O-[S-(7Z,19Z-octatriacontadienoylpantetheine)-4'-phosphoryl]-L-serine residue (MNXM11054) + Malonyl-acyl-carrierprotein- (MNXM731940) = O-[S-3-oxo-(9Z,21Z-tetracontadienoylpantetheine)-4'-phosphoryl]-L-serine residue (MNXM11059) + CO2 (MNXM13) + ACP (MNXM740696)
Not balanced or not checked.
Compounds:
- O-[S-(7Z,19Z-octatriacontadienoylpantetheine)-4'-phosphoryl]-L-serine residue (MNXM11054; chebi:87885), C52H95N3O9PS*2, charge -1, SMILES [*]N[C@@H](COP(=O)([O-])OCC(C)(C)[C@@H](O)C(=O)NCCC(=O)NCCSC(=O)CCCCC/C=C\CCCCCCCCCC/C=C\CCCCCCCCCCCCCCCCCC)C([*])=O
- Malonyl-acyl-carrierprotein- (MNXM731940; seedM:cpd11492)
- O-[S-3-oxo-(9Z,21Z-tetracontadienoylpantetheine)-4'-phosphoryl]-L-serine residue (MNXM11059; chebi:87886), C54H97N3O10PS*2, charge -1, SMILES [*]N[C@@H](COP(=O)([O-])OCC(C)(C)[C@@H](O)C(=O)NCCC(=O)NCCSC(=O)CC(=O)CCCCC/C=C\CCCCCCCCCC/C=C\CCCCCCCCCCCCCCCCCC)C([*])=O
- CO2 (MNXM13; chebi:16526), CO2, charge 0, SMILES O=C=O
- ACP (MNXM740696; seedM:cpd11493)

The same reaction in each source database:
- ModelSEED rxn45402 (cis,cis-delta9,21-3-oxo-C40:2-[acyl-carrier protein] synthase): Malonyl-acyl-carrierprotein- + a cis,cis-delta7,19-C38:2-[acp] = CO2 + ACP + a cis,cis-delta9,21-3-oxo-C40:2-[acp]
